Compound: 3-(ADP)-2-phosphoglycerate
KEGG compound C03673

Properties
Formula: C13H20N5O16P3
Exact mass: 595.0118
Mol weight: 595.24

Reactions
3-(ADP)-2-phosphoglycerate + H2O <=> 3-(ADP)-glycerate + Orthophosphate (R03969, EC 3.1.3.28)

Cross-references
PubChem: 6449
NIKKAJI: J2.743.827J
